Ankrd23 (MGI:MGI:1925571)
GO-CAM causal activity model. Organism: Mus musculus.

Annotated activities:
- Ankrd23 acts causally upstream of or within response to muscle stretch (occurs in skeletal muscle fiber) [genetic interaction: PMID 17392382]
- Ankrd23 acts causally upstream of or within fatty acid metabolic process [direct assay: PMID 12456686]
- Ankrd23 acts causally upstream of or within regulation of sarcomere organization [genetic interaction: PMID 17392382]
Other statements:
- Ankrd23 (located in I band (part of triceps surae muscle)) [direct assay: PMID 14741210]
- Ankrd23 (located in nucleus) [direct assay: PMID 12456686]